MNXR194094: reaction in the MetaNetX namespace

Reaction: AH2 (MNXM1105763) + methyl 2-[(3S)-9,10-dihydroxy-7-methoxy-1-oxo-1H,3H,4H-naphtho[2,3-c]pyran-3-yl]acetate (MNXM748199) = A (MNXM35) + semiviriditoxin (MNXM748195)
Not balanced or not checked.

The same reaction in each source database:
- Rhea 62876: methyl 2-[(3S)-9,10-dihydroxy-7-methoxy-1-oxo-1H,3H,4H-naphtho[2,3-c]pyran-3-yl]acetate + AH2 = semiviriditoxin + A
